Pathway figure: Racially Disparate Expression of mTOR/ERK-1/2 Allied Proteins in Cancer
Paper: Racially Disparate Expression of mTOR/ERK-1/2 Allied Proteins in Cancer. Sanjay Mishra, et al. Front Cell Dev Biol. 2021;9:601929. PMC8120233, F2

Caption: Schematic representation of extracellular signal-regulated kinase (ERK-1/2) pathway.
